# Template4MB3 Predicted Metabolism Pathway (PW176458)

Organism: Homo sapiens
Category: Metabolic

## Description
Metabolites of Template4MB3 are predicted with biotransformer.

## Proteins
Cytochrome P450 3A4 (CYP3A4, P08684)

## Compounds and other labels in the diagram
Liver; Pentazocine; Sildenafil

## References
PMID 35536252